After co-culture between adipocytes and breast cancer (BC) cells, high levels of miR-144 and miR-126 were released by exosomes by BC cells
Adipocytes and microRNAs Crosstalk: A Key Tile in the Mosaic of Breast Cancer Microenvironment. Erika Bandini, et al. Cancers (Basel). 2019 Oct;11(10):1451. PMC6826993, Figure 2

(A) After co-culture between adipocytes and breast cancer (BC) cells, high levels of miR-144 and miR-126 were released by exosomes by BC cells. This miRs delivery leads to final adipolysis and remodeling of adipose tissue driven by miR-144 through the downregulation of Mitogen-Activated Protein Kinase Kinase Kinase 8/Mitogen-Activated Protein Kinase 3/1/Peroxisome Proliferator Activated Receptor Gamma (MAPK3/ERK1/2/ pPPARγ) and by miR-126 through the Protein Kinase AMP-Activated Catalytic Subunit Alpha 1 (AMPK)/ autophagy pathway, causing adipocyte-induced tumor growth []. BC-derived exosomes after adipocytes interaction carry a higher level of miR-155, which promotes adipocytes differentiation and remodeling in surrounding adipocytes targeting pPPARγ, thus facilitating tumor progression []. Increased adipocyte-derived interleukin-8 (IL-8) is responsible for neutrophils and macrophages recruitment, leading to the production of Reactive Oxygen Species (ROS) and Reactive Nitrogen Species (RNS), which act as a threat to tumor initiation. (B) Interaction of adipocytes with BC cells increase the release of proinflammatory cytokines and chemokines, leading to an upregulation of miR-3184-5p and downregulation of miR-181c-3p in BC cells, with the modulation of their respective target genes, forkhead box P4 (FOXP4) and PPARα; increased release of adipocyte-derived proinflammatory cytokines and adipokins such as leptin (LEP), IL-6, IL-8 and tumor necrosis factor alpha (TNFα) is responsible for the induction of janus kinase/signal transducers and activators of transcription (JAK/STAT) and through phosphoinositide 3-kinase/protein kinase B (PIK3/AKT) pathways. Resistin (RETN) promotes BC progression through the Toll like receptor 4/nuclear factor kappa-light-chain-enhancer of activated B cells/ signal transducer and activator of transcription 3 (TLR4/ NF-κB /STAT3) axis. As a result, EMT, migration and invasion pathways are enhanced in BC cells []. Likewise, after adipocytes and BC cells co-culture, there is an increase of proinflammatory cytokines secretion, with an activation of Src that upregulates SRY-Box transcription factor 2 (SOX2), cMYC and Nanog. SOX2 induces miR-302b transcription that, in turn, further stimulates cMYC and SOX2 expression, increasing the cytokine-induced cancer stem cell-like properties []. Conversely, adiponectin (APN) has anti-tumoral properties by inhibiting mammalian target of rapamycin (mTOR) and NF-κB pathways. (C) Treatment with the anti-tumor compound shikonin (SK). SK-treated adipocytes release high levels of miR-140, which block tumor progression of co-cultured BC cells targeting SOX9 signaling [].

Possible Homo sapiens genes, matched automatically to the figure's text: IRS1, STAT3, RETN, PLOD2, LEP, TNF, SRC, NANOG, MTOR, SOX9
